Caption: The synthesis and hydrolysis of GGpp are key focal points in the feedback regulation of the nonsterol branch of the mevalonate pathway (see text for details).
Paper: Type 1 polyisoprenoid diphosphate phosphatase modulates geranylgeranyl-mediated control of HMG CoA reductase and UBIAD1. Rania Elsabrouty, et al. eLife. 2021;10:e64688. PMC8641950, F7
Pathway figure: Contribution of PDP1 and UBIAD1 to the feedback regulatory system that targets HMG CoA reductase ERAD to control synthesis of GGpp
